Automatic matches of the figure's words to Homo sapiens gene names (unchecked): AKT1, AKT3, MTOR, PGF, VEGFC, AKT2, VEGFD, VEGFA, VEGFB

Caption: . Model of mTOR signalling pathway involved in the infection of CSFV Shimen in SUVEC.
Paper: Different RNA splicing mechanisms contribute to diverse infective outcome of classical swine fever viruses of differing virulence: insights from the deep sequencing data in swine umbilical vein endothelial cells. Pengbo Ning, et al. PeerJ. 2016;4:e2113. PMC4906664, F9
Pathway figure: Different RNA splicing mechanisms contribute to diverse infective outcome of classical swine fever viruses of differing virulence: insights from the deep sequencing data in swine umbilical vein endothelial cells
